Reaction: diphosphate (MNXM11) + monoterpenols (MNXM12287) = Monoterpenyl-Diphosphates (MNXM570904) + H2O (WATER)
Not balanced or not checked.
Compounds:
- diphosphate (MNXM11; chebi:33019), HO7P2, charge -3, SMILES [H]OP(=O)([O-])OP(=O)([O-])[O-]
- monoterpenols (MNXM12287; chebi:25411)
- Monoterpenyl-Diphosphates (MNXM570904; seedM:cpd27535), HO7P2*, charge -2, SMILES [*]OP(=O)([O-])OP(=O)([O-])O[H]
- H2O (WATER; mnx:WATER), H2O, charge 0, SMILES [H]O[H]

The same reaction in each source database:
- ModelSEED: H2O + Monoterpenyl-Diphosphates = PPi + Monoterpenols

Names: bornyl pyrophosphate hydrolase; MONOTERPENYL-PYROPHOSPHATASE-RXN.c; monoterpenyl-diphosphatase; monoterpenyl-diphosphate diphosphohydrolase; monoterpenyl-pyrophosphatase
EC numbers: 3.1.7.3 (monoterpenyl-diphosphatase)
Source identifiers: ModelSEED rxn20207
MetaNetX MNXR175574
